Compound: Alkane-alpha,omega-diamine
KEGG compound C03687

[Properties]
* Formula: H4N2(CH2)n

[Reactions]
* Acetyl-CoA + Alkane-alpha,omega-diamine <=> CoA + N-Acetyldiamine (R03910, EC 2.3.1.57)

[Comment]
* Generic compound in reaction hierarchy

[Cross-references]
* PubChem: 6462
* ChEBI: 35411
